PJA1: innate immunity interactions
Curated in InnateDB. Organism: Homo sapiens.

- Complex of 15 interactors (physical association). anti tag coimmunoprecipitation, epithelial cell, embryonic kidney cell line, PMID 21903422
- PJA1 interacts with SMAD3 (physical association). tandem affinity purification, keratinocyte, keratinocyte cell line, PMID 18729074; affinity chromatography technology, PMID 18729074
- PJA1 physically interacts with GSR (physical interaction). two hybrid, PMID 16169070